# ZP2
Organism: Homo sapiens

Complexes listed under this subunit:
1. ZP2 x3 [PDB; PDB:8rke, PDB:8rkf]